Pathway figure: Apium graveolens-associated Aspergillus sp.: metabolomic profiling and anti-MRSA potential supported by in silico studies
Paper: Apium graveolens-associated Aspergillus sp.: metabolomic profiling and anti-MRSA potential supported by in silico studies. Alshymaa Abdel-Rahman Gomaa, et al. Microb Cell Fact. 2025;24(NA). PMC11889860, F5
Automatic matches of the figure's words to Homo sapiens gene names (unchecked): TLR2, RAC1, TOLLIP, MYD88, FADD, TIRAP, LBP, IK, CD14, TAB2, TRAF6, CD40, CD86, IRAK4, CTSK, TLR9, TYK2, IRF9

Caption: Modulation of TLR pathway against MRSA
